Cell cycle kinase complex CDC2
Homo sapiens, CORUM

Functions: mitotic cell cycle
Cell line: HeLa cells
Purification: anti bait coimmunoprecipitation
Reference: PMID 7903056

Subunits (6):
- CDK1 (cyclin dependent kinase 1): Cyclin-dependent kinase 1
- CCND1 (cyclin D1): G1/S-specific cyclin-D1
- PCNA (proliferating cell nuclear antigen): Proliferating cell nuclear antigen
- CDKN1A (cyclin dependent kinase inhibitor 1A): Cyclin-dependent kinase inhibitor 1
- CCNB1 (cyclin B1): G2/mitotic-specific cyclin-B1
- CCNB2 (cyclin B2): G2/mitotic-specific cyclin-B2
